Pathway figure: Hypoxia inducible factor and diffuse white matter injury in the premature brain: perspectives from genetic studies in mice
Paper: Hypoxia inducible factor and diffuse white matter injury in the premature brain: perspectives from genetic studies in mice. Fuzheng Guo, et al. Neural Regen Res. 2022 Jan;17(1):105-107. PMC8451551, F1

Caption: Schematic graph depicting the HIFα signaling pathway and its regulations at the different levels.The transcription factor family HIFα is a heterodimer consisting of an oxygen-sensitive HIF1α (or HIF2α) and a constitutively expressed HIF1β. Under normoxia, HIFα (HIF1α or HIF2α) is subjected to rapid proteasome-mediated degradation which requires the prolyl hydroxylase domain (PHD) proteins and the protein von Hippel-Lindau (VHL). Under hypoxia, PHD activity is inhibited, leading to HIF1/2α stabilization and subsequent accumulation in the nucleus where they dimerize with HIF1β at the hypoxia responsive elements (HRE) and recruit the co-activator p300/CBP to activate its target gene expression. Hydroxylation of the asparagine residue in the C-terminal activation domain of HIFα by the factor inhibiting HIF (FIH) prevents the recruitment of p300/CBP to HIFα at the HRE, thus negatively regulating HIFα-mediated transcriptional activity. DMOG, an inhibitor for PHD activity; chetomin, a compound blocking p300/CBP recruitment and subsequent signaling activation. Genetic or pharmacological manipulations of PHD, VHL, or FIH provides powerful avenues in activating or suppressing HIFα-mediated signaling pathway. The canonical HIFα target genes include those involved in angiogenesis, glucose metabolism, and glycolysis where the identities of the non-canonical HIFα target genes are cell type- and context-dependent, for example Ascl2, Dlx3, Wnt7a/b, and Sox9 (see the text for discussion). Ascl2: Achaete-scute like 2; CBP: CREB-binding protein; Dlx3: distal-less homeobox 3; DMOG: dimethyloxallyl glycine.
